# peptidylprolyl cis-trans isomerase A-like 4
KEGG ortholog K12738
Symbol: PPIAL4
EC: 5.2.1.8

Functional classification
KEGG Orthology (KO) > Brite Hierarchies > Protein families: genetic information processing > Chaperones and folding catalysts
Enzymes > 5. Isomerases > 5.2  cis-trans-Isomerases > 5.2.1  cis-trans Isomerases (only sub-subclass identified to date) > 5.2.1.8  peptidylprolyl isomerase
Chaperones and folding catalysts > Protein folding catalysts > Peptidyl prolyl isomerase > Cyclophilin

Genes in model organisms
Homo sapiens (human): PPIAL4G, PPIAL4D, PPIAL4A, PPIAL4C, PPIAL4F, PPIAL4E

Cross-references
GO: 0003755

References
Huang C et al. Association of increased ligand cyclophilin A and receptor CD147 with hypoxia, angiogenesis, metastasis and prognosis of tongue squamous cell carcinoma. Histopathology 60:793-803 (2012) doi:10.1111/j.1365-2559.2011.04130.x
